Reaction: NADPH + O2 + 4-epi-Eremophilene <-> H+ + H2O + NADP+ + 2-beta-Hydroxy-4-epi-eremophilene (SABIO-RK)

Hyoscyamus muticus: premnaspirodiene oxygenase (EC 1.14.14.151), CYP71D55 (A6YIH8). Source: Functional characterization of premnaspirodiene oxygenase, a cytochrome P450 catalyzing regio- and stereo-specific hydroxylations of diverse sesquiterpene substrates (PMID 17715131).
  NADPH + O2 + 4-epi-Eremophilene => 2-beta-Hydroxy-4-epi-eremophilene + H+ + NADP+ + H2O; rate law Michaelis-Menten; recombinant; 30 °C; concentration(4-epi-Eremophilene) 5e-06 to 5e-05 M, kcat/Km(4-epi-Eremophilene) 1e+05 M^-1 s^-1, kcat 0.8 ± 0.03 s^-1, concentration(NADPH) 0.0024 M, Km(4-epi-Eremophilene) 7.8e-06 ± 1e-06 M, concentration(unknown compound) 9e-08 M